(GlcNAc)2 (Man)8
KEGG glycan G00421

Properties:
* Mass: 1721.5
* Composition: (GlcNAc)2 (Man)8
* Class: Glycoprotein; N-Glycan Glycoprotein; Others Others

References:
* 1  [PMID:7954510] Fu D, Chen L, O'Neill RA. A detailed structural characterization of ribonuclease B oligosaccharides by 1H NMR spectroscopy and mass spectrometry. Carbohydr. Res. 261 (1994) 173-86. 2  [PMID:11676012] Kimura Y, Suzuki M, Kimura M. N-linked oligosaccharides of glycoproteins from Ginkgo biloba pollen, an allergenic pollen. Biosci. Biotechnol. Biochem. 65 (2001) 2001-6.
